Shigyakuto
KEGG drug D09199

## Properties
Component: Glycyrrhiza, Processed ginger, Processed aconite root

## Efficacy
Analgesic, Antidiarrheal, Anti-emetic, Anti-inflammatory, Antipyretic

## Classification
Risk category of Japanese OTC drugs > Second-class OTC drugs > TCM formulas > Shigyakuto
Traditional Chinese Medicine in Japan > Formulas > Formulas for warming the interior > Formulas for warming the interior

## Cross-references
PubChem: 96025879
